AP2A1 (adaptor-related protein complex 2, alpha 1 subunit)
Signalling relations curated in SPIKE. Organism: Homo sapiens.

- Interacts with: EPS15 [PMID 9049247]; SHC1 (IP) [PMID 11302736, 16189514]; SMAD9 (IP) [PMID 15231748, 16189514]; AP2S1 (IP) [PMID 16189514]; RIT1 (IP) [PMID 16169070]; NUMB [PMID 17203073]; DEK (IP) [PMID 16189514]; TOE1 (IP) [PMID 16169070]; HIP1 [PMID 11517213]; GRB2 (Y2H) [PMID 12577067, 17145710]; RNPS1 (Y2H) [PMID 17145710]; TRAF6 (Y2H) [PMID 17145710, 17353931]; SYT3 (IP) [PMID 16189514]